MNXR184911: Physarum polycephalum ribonuclease

Reaction: 2 rRNA-fragments (MNXM1101119) = YhaV endonuclease degradation substrate rRNA (MNXM22474) + H2O (WATER)
Not balanced or not checked.
Compounds:
- rRNA-fragments (MNXM1101119; seedM:cpd36941)
- YhaV endonuclease degradation substrate rRNA (MNXM22474; metacycM:YHAV-DEGRADATION-SUBSTRATE-RRNA)
- H2O (WATER; mnx:WATER), H2O, charge 0, SMILES [H]O[H]
EC numbers: 3.1.26.1 (Physarum polycephalum ribonuclease)

The same reaction in each source database:
- ModelSEED rxn43009: H2O + YHAV-DEGRADATION-SUBSTRATE-RRNA = 2 rRNA-fragments
